A compound

## Properties
Formula: C5H9O4R

## Reactions
Nucleoside 5'-phosphate + Deoxynucleoside <=> this compound + Deoxynucleoside 5'-phosphate (R02934, EC 2.7.1.77)
this compound + Deoxynucleoside 5'-phosphate <=> Deoxynucleoside + Nucleoside 3'-phosphate (R05304, EC 2.7.1.77)
Nucleotide + Deoxynucleoside <=> this compound + Deoxynucleoside 5'-phosphate (R07341, EC 2.7.1.77)

The compound described above: Nucleoside
KEGG compound C00801

## Comment
Generic compound in reaction hierarchy

## Cross-references
PubChem: 4059
